MNXR118422: reaction in the MetaNetX namespace

Reaction: 7,4'-O-dimethylquercetin (MNXM107408) + S-adenosyl-L-homocysteine (MNXM1102167) + H(+) (MNXM1) = S-adenosyl-L-methionine (MNXM1363767) + rhamnetin (MNXM80770)
Mass and charge balanced.
Compounds:
- 7,4'-O-dimethylquercetin (MNXM107408; chebi:194068), C17H13O7, charge -1, SMILES COC1=CC2=C(C(=O)C([O-])=C(C3=CC(O)=C(OC)C=C3)O2)C(O)=C1
- S-adenosyl-L-homocysteine (MNXM1102167; chebi:57856), C14H20N6O5S, charge 0, SMILES NC1=NC=NC2=C1N=CN2[C@@H]1O[C@H](CSCC[C@H]([NH3+])C(=O)[O-])[C@@H](O)[C@H]1O
- H(+) (MNXM1; mnx:PROTON), H, charge 1, SMILES [H+]
- S-adenosyl-L-methionine (MNXM1363767; chebi:59789), C15H23N6O5S, charge 1, SMILES C[S+](CC[C@H]([NH3+])C(=O)[O-])C[C@H]1O[C@@H](N2C=NC3=C2N=CN=C3N)[C@H](O)[C@@H]1O
- rhamnetin (MNXM80770; chebi:192706), C16H11O7, charge -1, SMILES COC1=CC2=C(C(=O)C([O-])=C(C3=CC(O)=C(O)C=C3)O2)C(O)=C1
EC numbers: 2.1.1

The same reaction in each source database:
- MetaCyc RXN-13934: S-adenosyl-L-methionine + rhamnetin => 7,4'-dimethylquercetin + S-adenosyl-L-homocysteine + H+
- Rhea 74731: rhamnetin + S-adenosyl-L-methionine = 7,4'-O-dimethylquercetin + S-adenosyl-L-homocysteine + H(+)
- ModelSEED rxn41763: S-Adenosyl-L-methionine + Rhamnetin = S-Adenosyl-homocysteine + H+ + 7,4'-dimethylquercetin
